Pathway: (R)-adrenaline biosynthesis
Organism: Macaca mulatta (Rhesus macaque)

Class: Catecholamine biosynthesis

Sub-pathway: (R)-adrenaline from (R)-noradrenaline
Step 1 of 1: Phenylethanolamine N-methyltransferase, gene PNMT, UniProt A0A5F8AH41, EC 2.1.1.28
  phenylethanolamine + S-adenosyl-L-methionine => N-methylphenylethanolamine + S-adenosyl-L-homocysteine + H(+) [RHEA:12176] PMID:13863458
  (R)-noradrenaline + S-adenosyl-L-methionine => (R)-adrenaline + S-adenosyl-L-homocysteine + H(+) [RHEA:25269] PMID:13863458
  (R)-normetanephrine + S-adenosyl-L-methionine => (R)-metanephrine + S-adenosyl-L-homocysteine + H(+) [RHEA:70683] PMID:13863458
  (R)-octopamine + S-adenosyl-L-methionine => (R)-synephrine + S-adenosyl-L-homocysteine + H(+) [RHEA:70519] PMID:13863458
  Regulation: Inhibited by p-chloromercuribenaoate.
  Function: Catalyzes the transmethylation of nonepinephrine (noradrenaline) to form epinephrine (adrenaline), using S-adenosyl-L-methionine as the methyl donor (PubMed:13863458). Other substrates include phenylethanolamine, octopamine and normetanephrine (PubMed:13863458).
  Evidence for the pathway: experimental (PMID:13863458)
